ZMIZ1 (zinc finger, MIZ-type containing 1)
Signalling relations curated in SPIKE. Organism: Homo sapiens.

Member of: MYC-MAX-MIZ1 (complex)
Interacts with: CNTNAP2 (Y2H) [PMID 12421765, 17145710]; CACHD1 (Y2H) [PMID 12421765, 17145710]; TBC1D4 (Y2H) [PMID 17145710]